Increased, Inhibitory postsynaptic potential leads to Induction, Somatic muscle paralysis
Key event relationship 1054, AOP-Wiki
Upstream event: Increased, Inhibitory postsynaptic potential
Downstream event: Induction, Somatic muscle paralysis

Part of:
- Ionotropic gamma-aminobutyric acid receptor activation mediated neurotransmission inhibition leading to mortality (AOP 160)
- Neuron defect induced early behavioral change (AOP 471)